Glycerophospholipid metabolism in Listeria monocytogenes serotype 4a (strain HCC23)

Class: Membrane lipid metabolism

Member: Glycerol-3-phosphate dehydrogenase [NAD(P)+], gene gpsA (LMHCC_0620), UniProt B8DBZ0, EC 1.1.1.94
  dihydroxyacetone phosphate + NADH + H(+) => sn-glycerol 3-phosphate + NAD(+) [RHEA:11092]
  dihydroxyacetone phosphate + NADPH + H(+) => sn-glycerol 3-phosphate + NADP(+) [RHEA:11096]
  Location: Cytoplasm
  Evidence for the pathway: by sequence model
Member: Heptaprenylglyceryl phosphate synthase, gene pcrB (LMHCC_0804), UniProt B8DFG3, EC 2.5.1.n9
  sn-glycerol 1-phosphate + all-trans-heptaprenyl diphosphate = 3-heptaprenyl-sn-glycero-1-phosphate + diphosphate [RHEA:33495]
  Cofactors: Mg(2+)
  Evidence for the pathway: by sequence model
